SGN1 (SGD:S000001440)
Organism: Saccharomyces cerevisiae S288C
Type: Gene Ontology causal activity model

Annotated activities:
- SGN1 acts in mRNA metabolic process [genetic interaction: PMID 10764794]
- SGN1 has poly(A) binding [direct assay: PMID 10764794]
Other statements:
- SGN1 (located in cytoplasm) [direct assay: PMID 10764794]